Organism: Leifsonia xyli subsp. xyli (strain CTCB07)

Sub-pathway: (R)-pantoate from 3-methyl-2-oxobutanoate
Step 1 of 2: 3-methyl-2-oxobutanoate hydroxymethyltransferase, gene panB (Lxx10000), UniProt Q6AFH4, EC 2.1.2.11
  (6R)-5,10-methylene-5,6,7,8-tetrahydrofolate + 3-methyl-2-oxobutanoate + H2O = 2-dehydropantoate + (6S)-5,6,7,8-tetrahydrofolate [RHEA:11824]
  Cofactors: Mg(2+)
  Location: Cytoplasm
  Evidence for the pathway: by sequence model

Sub-pathway: (R)-pantothenate from (R)-pantoate and beta-alanine
Step 1 of 1: Pantothenate synthetase, gene panC (Lxx21410), UniProt Q6ACQ8, EC 6.3.2.1
  (R)-pantoate + beta-alanine + ATP = (R)-pantothenate + AMP + diphosphate + H(+) [RHEA:10912]
  Location: Cytoplasm
  Evidence for the pathway: by sequence model

Pathway: (R)-pantothenate biosynthesis (cofactor biosynthesis) in Leifsonia xyli subsp. xyli (strain CTCB07).
